# Premithramycin A3
KEGG compound C12387

Properties
  Formula: C41H52O18
  Exact mass: 832.3154
  Mol weight: 832.84

Reactions
  Premithramycin A3' + S-Adenosyl-L-methionine <=> Premithramycin A3 + S-Adenosyl-L-homocysteine (R06719, EC 2.1.1.-)
  Premithramycin A3 + dTDP-D-olivose <=> 3A-Deolivosylpremithramycin B + dTDP (R09351, EC 2.4.1.-)

Pathways
  Biosynthesis of type II polyketide products (map01057)
  Metabolic pathways (map01100)
  Biosynthesis of secondary metabolites (map01110)

Modules
  Mithramycin biosynthesis, 4-demethylpremithramycinone => mithramycin (M00782)

Classification
  Lipids > PK  Polyketides > PK13 Aromatic polyketides > PK1312 Other aromatic polyketides

Cross-references
  PubChem: 582777
  ChEBI: 32048
  NIKKAJI: J2.783.304G
